alpha-L-FucNAc-(1->3)-alpha-L-FucNAc-(1->3)-alpha-D-GlcNAc-PP-Und (cpd47453) in ModelSEED biochemistry

formula C79H129N3O20P2, charge -2, mass 1502.844; SMILES CC(=O)N[C@@H]1[C@H](O[C@@H]2[C@H](O)[C@H](C)O[C@@H](O[C@H]3[C@H](O)[C@@H](CO)O[C@H](OP(=O)([O-])OP(=O)([O-])OC/C=C(/C)CC/C=C(/C)CC/C=C(/C)CC/C=C(/C)CC/C=C(/C)CC/C=C(/C)CC/C=C(/C)CC/C=C(/C)CC/C=C(\C)CC/C=C(\C)CCC=C(C)C)[C@@H]3NC(C)=O)[C@H]2NC(C)=O)O[C@@H](C)[C@@H](O)[C@H]1O; InChIKey GNUPPDJWFPFFBV-IRPSTFDBSA-L

Synonyms: alpha-L-N-acetyl-L-fucosaminyl-(1->3)-alpha-L-N-acetyl-L-fucosaminyl-(1->3)-N-acetyl-alpha-D-glucosaminyl-diphospho-ditrans,octacis-undecaprenol

MetaCyc CPD-24205

Formed in:
- UDP-N-acetyl-beta-L-fucosamine + alpha-L-FucNAc-(1->3)-alpha-D-GlcNAc-PP-Und <=> UDP + H+ + alpha-L-FucNAc-(1->3)-alpha-L-FucNAc-(1->3)-alpha-D-GlcNAc-PP-Und (rxn59110)
Consumed in:
- dTDP-rhamnose + alpha-L-FucNAc-(1->3)-alpha-L-FucNAc-(1->3)-alpha-D-GlcNAc-PP-Und <=> H+ + dTDP + alpha-L-Rha-(1->3)-alpha-L-FucNAc-(1->3)-alpha-L-FucNAc-(1->3)-alpha-D-GlcNAc-PP-Und (rxn60124)